Two NFKB activation pathways induced by RANK, CD40, and LtB R signaling
TNF receptor family signaling in the development and functions of medullary thymic epithelial cells. Taishin Akiyama, et al. Front Immunol. 2012;3:278. PMC3432834, Figure 2

The two NF-κB activation pathways induced by RANK, CD40, and Ltβ R signaling. Either RANK, CD40, or LtβR signaling is capable of activating the non-classical NF-κB pathway. In the steady state, the protein complex consisting of TRAF2, TRAF3, and cIAP1/2 binds to and poly-ubiquitinates NF-κB inducing kinase (NIK). The poly-ubiquitinated NIK is immediately degraded by the 26S-proteasome machinery. The engagement of the receptors with their ligands recruits the TRAF2, TRAF3, and cIAP1/2 complex, leading to the release of NIK from the complex. The stabilized NIK activates the IKK α complex by phosphorylation, which in turn phosphorylates p100, thus sequestering RelB in the cytoplasm. Subsequently, p100 is poly-ubiquitinated and converted to p52 by partial degradation, an event that leads to the nuclear translocation of the active RelB/p52 complex. The RANKL-RANK and CD40L-CD40 interaction recruits TRAF6 to their cytoplasmic tails. TRAF6 activates the downstream serine/threonine kinase, typically TGF-β activating kinase 1 (TAK1), and activated TAK1 causes the activation of the IKK complex, which consists of IKK α, IKK β, and NEMO. Thereafter, the activated IKK complex phosphorylates IkB α, thereby inducing the degradation of IkB α to lead to the nuclear translocation of the RelA complex. The TRAF6-mediated NF-κB activation might induce the expression of RelB. Although LtβR also can activate the classical pathway, there is no supporting evidence to date that the LtβR-mediated classical pathway regulates mTEC development. Such protein modifications as phosphorylation and ubiquitination are omitted in this figure for simplicity.

Text mining of the figure suggests these Homo sapiens genes: CD40, LTBR, TRAF6, TRAF3, TRAF2, RELA, RELB
